# Vincamine hydrochloride
KEGG drug D08678
Also called: Vadicate (TN)

## Properties
- Formula: C21H26N2O3. HCl
- Exact mass: 390.1710
- Mol weight: 390.90

## Efficacy
- Vasodilator (cerebral)

## Class
- Cardiovascular agent
- DG03055  Vinca alkaloid, vasodilator

## Classification
- Anatomical Therapeutic Chemical (ATC) classification > C CARDIOVASCULAR SYSTEM > C04 PERIPHERAL VASODILATORS > C04A PERIPHERAL VASODILATORS > C04AX Other peripheral vasodilators > C04AX07 Vincamine
- Drug groups > Cardiovascular agent > DG03055  Vinca alkaloid, vasodilator > DG00286  Vincamine

## Comment
- Vinca alkaloid
- ATC code: C04AX07
- Chemical structure group: DG00286

## Cross-references
- CAS: 10592-03-7
- PubChem: 96025361
- LigandBox: D08678
- NIKKAJI: J369.072E
